MNXR115206: reaction in the MetaNetX namespace

Reaction: H(+) + a [protein]-O-phospho-L-serine + ADP = ATP + a [protein]-L-serine
Mass and charge balanced.
Compounds:
- H(+) (MNXM1; mnx:PROTON), H, charge 1, SMILES [H+]
- a [protein]-O-phospho-L-serine (MNXM21335; metacycM:Protein-Phosphoserines), C3H4NO5P*2, charge -2, SMILES [*]N[C@@H](COP(=O)([O-])[O-])C([*])=O
- ADP (MNXM40333; chebi:456216), C10H12N5O10P2, charge -3, SMILES NC1=NC=NC2=C1N=CN2[C@@H]1O[C@H](COP(=O)([O-])OP(=O)([O-])[O-])[C@@H](O)[C@H]1O
- ATP (MNXM3; chebi:30616), C10H12N5O13P3, charge -4, SMILES NC1=NC=NC2=C1N=CN2[C@@H]1O[C@H](COP(=O)([O-])OP(=O)([O-])OP(=O)([O-])[O-])[C@@H](O)[C@H]1O
- a [protein]-L-serine (MNXM728742; metacycM:Protein-L-serines), C3H5NO2*2, charge 0, SMILES [*]N[C@@H](CO)C([*])=O
EC numbers: 2.7.11.f

The same reaction in each source database:
- MetaCyc 2.7.12.1-RXN: ATP + a [protein]-L-serine => ADP + a [protein]-O-phospho-L-serine + H+
- MetaCyc RXN-24100: ATP + a [protein]-L-serine => ADP + a [protein]-O-phospho-L-serine + H+
